3-nitrobenzaldehyde
Oryctolagus cuniculus, Comparative Toxicogenomics Database, MeSH C050571

Interactions in context:
- DHRS11 protein results in increased reduction of 3-nitrobenzaldehyde (PMID 30926317)
